Reaction catalysed:
- Selective cleavage of Arg-|-Thr and then Arg-|-Ile bonds in prothrombin to form thrombin

Swiss-Prot proteins (21 in 16 organisms):
- Bos taurus (Bovine): F10 (P00743)
- Cryptophis nigrescens (Eastern small-eyed snake) (Rhinoplocephalus nigrescens): B5G6G5
- Demansia vestigiata (Lesser black whip snake) (Demansia atra): A6MFK7, A6MFK8
- Gallus gallus (Chicken): F10 (P25155)
- Homo sapiens (Human): F10 (P00742)
- Hoplocephalus stephensii (Stephens's banded snake): P83370
- Mus musculus (Mouse): F10 (O88947)
- Notechis scutatus niger (Peninsula tiger snake) (Notechis ater niger): P0CY52
- Notechis scutatus scutatus (Eastern tiger snake) (Naja scutata scutata): P82807, Q58L94
- Oryctolagus cuniculus (Rabbit): F10 (O19045)
- Oxyuranus microlepidotus (Inland taipan) (Diemenia microlepidota): Q58L95
- Oxyuranus scutellatus (Coastal taipan): Q58L96
- Pseudechis porphyriacus (Red-bellied black snake): Q58L93
- Pseudonaja textilis (Eastern brown snake): F10 (Q1L659), F10 (Q1L658), Q56VR3
- Rattus norvegicus (Rat): F10 (Q63207)
- Tropidechis carinatus (Australian rough-scaled snake): F10 (Q4QXT9), P81428

This is EC 3.4.21.6, coagulation factor Xa.
Other names: prothrombase; prothrombinase; Stuart factor; thrombokinase
Class: Hydrolases (EC 3.-.-.-) > Acting on peptide bonds (peptidases) (EC 3.4.-.-) > Serine endopeptidases (EC 3.4.21.-)
Comments:
- A blood coagulation factor formed from the proenzyme factor X by limited proteolysis.
- Factor X is a glycoprotein composed of a heavy chain and a light chain, which are generated from a precursor protein by the excision of the tripeptide RKR and held together by one or more disulfide bonds.
- The activated factor Xa converts prothrombin to thrombin in the presence of factor Va, Ca(2+) and phospholipids.
- Scutelarin (EC 3.4.21.60) has similar specificity, but does not require factor Va.
- Belongs to peptidase family S1.
